MNXR170461: reaction in the MetaNetX namespace

Reaction: 2-(5Z,8Z,11Z,14Z)-eicosatetraenoyl-sn-glycero-3-phosphocholine + N-(5Z,8Z,11Z,14Z-eicosatetraenoyl)-1,2-di-(9Z-octadecenoyl)-sn-glycero-3-phosphoethanolamine + H(+) = 1,2-di-(5Z,8Z,11Z,14Z-eicosatetraenoyl)-sn-glycero-3-phosphocholine + 1,2-di-(9Z-octadecenoyl)-sn-glycero-3-phosphoethanolamine
Mass and charge balanced.
Compounds:
- 2-(5Z,8Z,11Z,14Z)-eicosatetraenoyl-sn-glycero-3-phosphocholine (MNXM1369680; chebi:76079), C28H50NO7P, charge 0, SMILES CCCCC/C=C\C/C=C\C/C=C\C/C=C\CCCC(=O)O[C@H](CO)COP(=O)([O-])OCC[N+](C)(C)C
- N-(5Z,8Z,11Z,14Z-eicosatetraenoyl)-1,2-di-(9Z-octadecenoyl)-sn-glycero-3-phosphoethanolamine (MNXM146032; chebi:85277), C61H107NO9P, charge -1, SMILES CCCCC/C=C\C/C=C\C/C=C\C/C=C\CCCC(=O)NCCOP(=O)([O-])OC[C@@H](COC(=O)CCCCCCC/C=C\CCCCCCCC)OC(=O)CCCCCCC/C=C\CCCCCCCC
- H(+) (MNXM1; mnx:PROTON), H, charge 1, SMILES [H+]
- 1,2-di-(5Z,8Z,11Z,14Z-eicosatetraenoyl)-sn-glycero-3-phosphocholine (MNXM32117; chebi:60657), C48H80NO8P, charge 0, SMILES CCCCC/C=C\C/C=C\C/C=C\C/C=C\CCCC(=O)OC[C@H](COP(=O)([O-])OCC[N+](C)(C)C)OC(=O)CCC/C=C\C/C=C\C/C=C\C/C=C\CCCCC
- 1,2-di-(9Z-octadecenoyl)-sn-glycero-3-phosphoethanolamine (MNXM737425; chebi:74986), C41H78NO8P, charge 0, SMILES CCCCCCCC/C=C\CCCCCCCC(=O)OC[C@H](COP(=O)([O-])OCC[NH3+])OC(=O)CCCCCCC/C=C\CCCCCCCC

The same reaction in each source database:
- Rhea 55256: 1,2-di-(5Z,8Z,11Z,14Z-eicosatetraenoyl)-sn-glycero-3-phosphocholine + 1,2-di-(9Z-octadecenoyl)-sn-glycero-3-phosphoethanolamine = N-(5Z,8Z,11Z,14Z-eicosatetraenoyl)-1,2-di-(9Z-octadecenoyl)-sn-glycero-3-phosphoethanolamine + 2-(5Z,8Z,11Z,14Z)-eicosatetraenoyl-sn-glycero-3-phosphocholine + H(+)
